Pathway figure: Summary of dynamic mechanomodulation of cell fates by stimuli‐responsive biomaterials
Paper: Mechanobiological Dynamics‐Inspired Mechanomodulatory Biomaterials. Letao Yang, et al. Adv Sci (Weinh). 2026 Jan;13(4). PMC12822483, F6

Caption: A summary of dynamic mechanomodulation of cell fates by stimuli‐responsive biomaterials. This scheme demonstrates how programmable biomaterials responsive to diverse physical stimuli—including mechanical forces, light, magnetic fields, and ultrasound—enable dynamic control over cellular behaviors and fate specification. External actuation triggers reversible material property changes in stiffness, nanoscale topography, and biochemical signaling presentation. Cells decode these dynamic mechanical cues through specialized sensory apparatus, including integrin‐based adhesions, mechanosensitive channels, and cytoskeletal networks, converting physical inputs into downstream signaling cascades that direct cellular responses. These mechanical cues activate intracellular signaling pathways, leading to alterations in gene expression and subsequent cell responses, such as proliferation, differentiation, and migration. The scheme highlights the versatility of stimuli‐responsive biomaterials in creating dynamic microenvironments that can be tailored to guide specific cellular outcomes in tissue engineering and regenerative medicine applications
